Isonicotinic Acids
Homo sapiens, Comparative Toxicogenomics Database, MeSH D007539

Isonicotinic Acids results in increased expression of protein:
- CD38 (PMID 12951526)

Effects on cell and tissue processes:
- Isonicotinic Acids results in increased fatty acid transport, in Caco-2 Cells (PMID 24767308)
